MNXR182245: RXN-4465.c.metaexp.18-HYDROXYOLEATE_18-OXOOLEATE

Reaction: H(+) + 18-hydroxy-(9Z)-octadecenoate + O2 = 18-oxooleic acid + H2O2
Mass and charge balanced.

The same reaction in each source database:
- ModelSEED rxn37247 (RXN-4465.c.metaexp.18-HYDROXYOLEATE_18-OXOOLEATE): O2 + 18-Hydroxyoleate = H2O2 + 18-Oxooleate
- ModelSEED rxn37250 (RXN-4465.v.metaexp.18-HYDROXYOLEATE_18-OXOOLEATE): O2 + 18-Hydroxyoleate = H2O2 + 18-Oxooleate
- ModelSEED rxn37253 (RXN-4465.x.metaexp.18-HYDROXYOLEATE_18-OXOOLEATE): O2 + 18-Hydroxyoleate = H2O2 + 18-Oxooleate
